A lipid-related gene of Mus musculus (LIPID MAPS Proteome Database).

Function: Pulmonary surfactant-associated proteins promote alveolar stability by lowering the surface tension at the air- liquid interface in the peripheral air spaces. SP-B increases the collapse pressure of palmitic acid to nearly 70 millinewtons per meter.
Similarity: Contains 1 saposin A-type domain. {ECO:0000255 PROSITE-ProRule:PRU00414}.
Similarity: Contains 3 saposin B-type domains. {ECO:0000255 PROSITE-ProRule:PRU00415}.
Subcellular Location: Secreted, extracellular space, surface film.
Subunit: Homodimer; disulfide-linked.
GO process: respiratory gaseous exchange (IEA); sphingolipid metabolic process (IEA)
GO component: cytoplasm (IDA); extracellular region (IEA); lysosome (IEA)
Domains: Saposin; Saposin B; Saposin type A; Saposin-like; Saposin-like type B, 1; Saposin-like type B, 2

This is Sftpb, surfactant associated protein B (Mus musculus).